A KEGG ortholog group

## Diseases
  Leber congenital amaurosis (H00837)

## Functional classification
  KEGG Orthology (KO) > Brite Hierarchies > Protein families: signaling and cellular processes > Cilium and associated proteins
  KEGG Orthology (KO) > Brite Hierarchies > Protein families: signaling and cellular processes > Domain-containing proteins not elsewhere classified
  Cilium and associated proteins > Primary cilia and associated proteins > Other primary cilia associated proteins
  Domain-containing proteins not elsewhere classified > Other domain-containing proteins > Others

The ortholog described above: lebercilin
KEGG ortholog K24828
Symbol: LCA5

## Genes in model organisms
  Homo sapiens (human): LCA5L, LCA5
  Mus musculus (house mouse): Lca5l, Lca5
  Drosophila melanogaster (fruit fly): CG6652
  Rattus norvegicus (rat): Lca5, Lca5l
  Danio rerio (zebrafish): lca5

## References
  den Hollander AI et al. Mutations in LCA5, encoding the ciliary protein lebercilin, cause Leber congenital amaurosis. Nat Genet 39:889-95 (2007) doi:10.1038/ng2066
